MNXR143022: Alpha Methyl D glucoside exchange

Reaction: Alpha Methyl D glucoside [side 1] = Alpha Methyl D glucoside [side 2]
Mass and charge balanced. Transport between compartments.
Compounds:
- Alpha Methyl D glucoside (MNXM730508; biggM:madg)

The same reaction in each source database:
- BiGG EX_madg_e (Alpha Methyl D glucoside exchange): Alpha Methyl D glucoside C7H14O6 [model boundary] = Alpha Methyl D glucoside C7H14O6 [extracellular]
